fiu
Escherichia coli K-12 MG1655, RegulonDB 14.5

Location: 839249-841531, reverse strand
Promoter sequences: the transcription start is the capital letter

Genes in order:
1. fiu (b0805): ferric catecholate outer membrane transporter Fiu

Transcription units:
- fiu, from promoter fiup (sigma70), start -117 from fiu, sequence aaatgtatttctttttcgcgcaatgggtgatagaaaatcgctccaagtgataatgcttatCaaaattattatcactttcac; activated by CRP-cyclic-AMP; repressed by [2Fe-2S] cluster, RybB. Weak evidence, PMID 31586033.
